Data on one enzyme class from the literature (BRENDA) (part 3 of 8)
Reaction: UTP + N-acetyl-alpha-D-glucosamine 1-phosphate = diphosphate + UDP-N-acetyl-alpha-D-glucosamine

Activators (+):
- 2-mercaptoethanol (slight stimulation); Neurospora crassa [Yamamoto 1979]
- D-glucosamine 6-phosphate (allosteric, 0.003 mM, 5fold increase of activity, reversible by dialysis); Giardia intestinalis [Bulik 2000]
- dithioerythritol (highly stimulating); Saccharomyces cerevisiae, Neurospora crassa [Yamamoto 1976, Yamamoto 1979]
- dithiothreitol (highly stimulating); Saccharomyces cerevisiae, Neurospora crassa [Yamamoto 1976, Yamamoto 1978, Yamamoto 1979]
- glutathione (slight stimulation); Neurospora crassa [Yamamoto 1979]

Inhibitors (-):
- N-acetylglucosamine derivative inhibitors design and synthesis, inhibitor docking studies and simulation, RMS and binding energies, overview; Moniliophthora perniciosa [Santos Junior 2013]
- TbUAP inhibitor by high-throughput screening, and structure-activity relationships, overview. No inhibition by 3; Trypanosoma brucei [Urbaniak 2013]
- design of bisubstrate and transition-state based inhibitors of GlmU uridyltransferase, the potential inhibitors against GlmU are initially prepared leading to the discovery of active minoquinazoline-based compounds with inhibitory potential against the uridyltransferase activity, compound synthesis, overview. No inhibition by 10, 11, 15, 16, 17, 32, and 34; Mycobacterium tuberculosis [Tran 2013]
- dicumarol is unable to inhibit the N-acetylglucosamine-1-phosphate uridyltransferase activity of GlmU; Mycobacterium tuberculosis [Han 2019]
- displacement of MgB 2+ from its usual catalytically competent position, as noted in the crystal structure of RNA polymerase in an inactive state, is considered to be a key factor inhibiting the reaction. The entire metal-substrate complex renders the enzyme catalytically inactive; Mycobacterium tuberculosis [Vithani 2014]
- docking analysis of inhibitors, overview; Bombyx mori [Palaka 2019]
- for development of potent and selective inhibitors of the uridyltransferase activity of Xanthomonas oryzae pv. oryzae GlmU, three types of target compounds are optimized and synthesized based on the Xo-GlmU structure, docking stud, and biological activity evaluation, overview; Xanthomonas oryzae pv. oryzae [Qi 2015]
- inhibitory potential of 4-aminoquinazolines as Mycobacterium tuberculosis N-acetylglucosamine-1-phosphate uridyltransferase (GlmUMTB) inhibitors, overview. Molecular docking using the crystal structure of GlmUMTB (PDB ID 3ST8), with bound substrates, N-acetylglucosamine-1-phosphate (NAcGlc-1-P) and uridine diphosphate-N-cetylglucosamine (UDP-GlcNAc). Analysis of inhibition of Mycobacterium tuberculosis wild-type strain H37Rv and of multiresistant strain MDR-MTB, antimycobacterial activity, MIC values for both strains; not inhibited by isoniazid; Mycobacterium tuberculosis [Patel 2020]
- no inhibition by 6624116, 5655606, 5810599, and 6012954; Mycobacterium tuberculosis [Rani 2015]
- no inhibition with terreic acid, isolated from Aspergillus terreus, the compound inhibits the acetyltransferase activity of Escherichia coli GlmU but not the uridinyltransferase activity; Escherichia coli [Sharma 2016a]
- terreic acid inhibits the glucosamine-1-phosphate-acetyltransferase activity of the bifunctional enzyme. Mode of inhibition studies reveal that terreic acid is competitive with AcCoA and uncompetitive with GlcN-1-phosphate. It also exhibits concentration-dependent killing of Escherichia coli strain ATCC 25922 and inhibits the growth of biofilms generated by Escherichia coli. GlmU acetyltransferase is a molecular target of terreic acid, resulting in its antibacterial activity. Terreic acid is isolated from Aspergillus terreus strain MRCJ-356. Molecular modeling; Escherichia coli [Sharma 2016c]
- (2S,4R)-N-(4-((6,7-dimethoxyquinazolin-4-yl)amino)phenyl)-4-hydroxypyrrolidine-2-carboxamide; Mycobacterium tuberculosis [Tran 2013]
- (3-hydroxyphenyl)[4-(5,6,7,8-tetrahydroquinazolin-4-ylamino)phenyl]methanone (30% inhibition at 0.05 mM); Mycobacterium tuberculosis [Tran 2013]
- (4-(6,7-dimethoxyquinazolin-4-yl)piperazin-1-yl)(phenyl)-methanone; Mycobacterium tuberculosis [Tran 2013]
- (S)-N-(4-((6,7-dimethoxyquinazolin-4-yl)amino)phenyl)pyrrolidine-2-carboxamide; Mycobacterium tuberculosis [Tran 2013]
- (Z)-4-(4-(benzyloxy)benzylidene)-2-(naphthalen-1-yl)oxazol-5(4H)-one (i.e. Oxa33, synthesis of a specific GlmU inhibitor, molecular docking study, the inhibitor binds to an allosteric site of the uridyltransferase domain, overview. Oxa33 fails to inhibit cell growth even at concentrations as high as 0.150 mM. Tyr150, Glu250 and Arg 253 are in hydrogen bonding with carbonyl oxygen over the oxazole ring, while Leu144, Pro147, Phe148, Tyr150, Ala233, Ala236 and Leu247 participate in strong hydrophobic interactions with Oxa33); Mycobacterium tuberculosis [Soni 2015]
- 1-(3-hydroxybenzoyl)-4-(thieno[3,2-d]pyrimidin-4-ylamino)pyridinium (38% inhibition at 0.05 mM); Mycobacterium tuberculosis [Tran 2013]
- 1-[(2S,3S,4R,5S)-3,4-dihydroxy-5-(hydroxymethyl)tetrahydrofuran-2-yl]dihydropyrimidine-2,4(1H,3H)-dione; Neurospora crassa, Saccharomyces cerevisiae [Yamamoto 1980]
- 1-[2,4-dimethoxy-5-(10H-phenoxazin-10-ylsulfonyl) phenylamino]-2-(-4-pyridyl)-1-ethanone (commercial inhibitor); Escherichia coli [Sharma 2016c]
- 2,3-dihydroxy-5-nitrophenyl 2-acetamido-2-deoxy-alpha-D-xylo-hexopyranoside (forms with UNAcP hydrogen bonds, Pi-cation and hydrophobic interactions); Moniliophthora perniciosa [Santos Junior 2013]
- 2-(3-((4-((6,7-dimethoxyquinazolin-4-yl)amino)phenyl)carbamoyl)phenoxy)acetic acid (34% inhibition at 0.05 mM); Mycobacterium tuberculosis [Tran 2013]
- 2-2-[(6-nitroquinazolin-4-yl)amino]ethoxy)-ethan-1-ol; Mycobacterium tuberculosis [Patel 2020]
- 2-[2-[(6-nitroquinazolin-4-yl)amino]ethoxy]-ethan-1-ol; Mycobacterium tuberculosis [Patel 2020]
- 2-amino-N-(4-((6,7-dimethoxyquinazolin-4-yl)amino)phenyl)-benzamide (16% inhibition at 0.05 mM); Mycobacterium tuberculosis [Tran 2013]
- 2-hydroxy-5-nitrophenyl 2-acetamido-2-deoxy-alpha-D-xylo-hexopyranoside; Moniliophthora perniciosa [Santos Junior 2013]
- 2-hydroxyphenyl 2-acetamido-2-deoxy-alpha-D-xylo-hexopyranoside; Moniliophthora perniciosa [Santos Junior 2013]
- 3,4-dihydroxyphenyl 2-acetamido-2-deoxy-alpha-D-xylo-hexopyranoside; Moniliophthora perniciosa [Santos Junior 2013]
- 3-(cyanomethoxy)-N-(4-((6,7-dimethoxyquinazolin-4-yl)amino)-phenyl)benzamide; Mycobacterium tuberculosis [Tran 2013]
- 3-[(2-acetamido-2-deoxy-alpha-D-glucopyranosyl)oxy]-2-hydroxy-N-[2-[(3-hydroxypropyl)carbamoyl]phenyl]benzamide; Moniliophthora perniciosa [Santos Junior 2013]
- 3-[2-(1,3-benzodioxol-5-yl)-2-oxoethyl]-4-bromo-3-hydroxy-5-methyl-1,3-dihydro-2H-indol-2-one (competitive inhibitor with selectivity over the human counterpart, binds at an allosteric site absent in the human homologue that prevents the conformational rearrangement required to bind UTP); Trypanosoma brucei brucei [Urbaniak 2013]
- 3-[2-(2,3-dihydro-1,4-benzodioxin-6-yl)-2-oxoethyl]-3-hydroxy-5-methyl-1,3-dihydro-2H-indol-2-one; Trypanosoma brucei [Urbaniak 2013]
- 3-[2-(2H-1,3-benzodioxol-5-yl)-2-oxoethyl]-3-hydroxy-6,7-dimethyl-1,3-dihydro-2H-indol-2-one; Trypanosoma brucei [Urbaniak 2013]
- 3-[2-(2H-1,3-benzodioxol-5-yl)-2-oxoethyl]-3-hydroxy-7-methyl-1,3-dihydro-2H-indol-2-one; Trypanosoma brucei [Urbaniak 2013]
- 3-[2-(2H-1,3-benzodioxol-5-yl)-2-oxoethyl]-4,6-dichloro-3-hydroxy-1,3-dihydro-2H-indol-2-one; Trypanosoma brucei [Urbaniak 2013]
- 3-[2H-(1,3-benzodioxol-5-yl)-2-oxoethyl]-4-bromo-3-hydroxy-5-methyl-1,3-dihydro-2H-indol-2-one (UTP-competitive inhibitor with selectivity over the human counterpart despite the high level of conservation of active site residues. The inhibitor binds at an allosteric site); Trypanosoma brucei [Urbaniak 2013]
- 3-[[2-acetamido-2-deoxy-alpha-D-xylo-hexopyranosyl]oxy]-2-hydroxybenzoic acid; Moniliophthora perniciosa [Santos Junior 2013]
- 3-[[2-acetamido-2-deoxy-alpha-L-xylo-hexopyranosyl]oxy]benzoic acid; Moniliophthora perniciosa [Santos Junior 2013]
- 3-amino-N-(4-((6,7-dimethoxyquinazolin-4-yl)amino)phenyl)-benzamide (17% inhibition at 0.05 mM); Mycobacterium tuberculosis [Tran 2013]
- 3-hydroxyphenyl 2-acetamido-2-deoxy-alpha-D-xylo-hexopyranoside; Moniliophthora perniciosa [Santos Junior 2013]
- 3-nitrophenyl 2-acetamido-2-deoxy-alpha-D-xylo-hexopyranoside; Moniliophthora perniciosa [Santos Junior 2013]
- 4-(5-[(6-nitroquinazolin-4-yl)amino]-1,3,4-thiadiazol-2-yl)phenol; Mycobacterium tuberculosis [Patel 2020]
- 4-(6-nitroquinazolin-4-ylamino)benzoic acid; Mycobacterium tuberculosis [Patel 2020]
- 4-[(6-nitroquinazolin-4-yl)amino]-N-(pyrimidin-2-yl)benzene-1-sulfonamide; Mycobacterium tuberculosis [Patel 2020]
- 4-[5-[(6-nitroquinazolin-4-yl)amino]-1,3,4-thiadiazol-2-yl]phenol; Mycobacterium tuberculosis [Patel 2020]
- 4-chloro-N-(3-methoxypropyl)-N-[1-(2-phenylethyl)piperidin-3-yl]benzamide (a 1.9 A resolution crystal structure of this synthetic small-molecule inhibitor of GlmU is presented. The determined crystal structure indicates that the inhibitor occupies an allosteric site adjacent to the GlcNAc-1-P substrate-binding region, thus, preventing structural rearrangements that are required for the enzymatic reaction); Haemophilus influenzae [Mochalkin 2008]
- 4-chloro-N-[1-[2-(2-fluorophenyl)ethyl]piperidin-3-yl]-N-(3-methoxypropyl)benzamide; Haemophilus influenzae [Mochalkin 2008]
- 4-chloro-N-[1-[2-(3-fluorophenyl)ethyl]piperidin-3-yl]-N-(3-methoxypropyl)benzamide; Haemophilus influenzae [Mochalkin 2008]
- 4-chloro-N-[1-[2-(4-fluorophenyl)ethyl]piperidin-3-yl]-N-(3-methoxypropyl)benzamide; Haemophilus influenzae [Mochalkin 2008]
- 4-fluoro-N-(3-methoxypropyl)-N-[1-(2-phenylethyl)piperidin-3-yl]benzamide; Haemophilus influenzae [Mochalkin 2008]
- 4-methyl-7-[(6-nitroquinazolin-4-yl)amino]-2H-1-benzopyran-2-one; Mycobacterium tuberculosis [Patel 2020]
- 5'-(3-[[2-acetamido-2-deoxy-alpha-L-xylo-hexopyranosyl]oxy]-2-hydroxyanilino)-5'-deoxyuridine; Moniliophthora perniciosa [Santos Junior 2013]
- 5'-[[2-(cyclohexylamino)-2-oxoethyl](2,3-dihydroxybenzoyl)amino]-5'-deoxyuridine (10% inhibition at 2 mM); Mycobacterium tuberculosis [Tran 2013]
- 5'-[[N-[2-[[2-(acetylamino)-2-deoxy-alpha-D-glucopyranosyl]oxy]acetyl]-L-alpha-aspartyl-L-alpha-aspartyl]amino]-5'-deoxyuridine (60% inhibition at 2 mM); Mycobacterium tuberculosis [Tran 2013]
- 5'-[N-[2-[[2-(acetylamino)-2-deoxy-D-glucopyranosyl]oxy]acetyl]sulfamoyl]uridine (55% inhibition at 2 mM); Mycobacterium tuberculosis [Tran 2013]
- 5'-deoxy-5'-[[4-(3,4-dihydroxyphenyl)-1,3-thiazol-2-yl]amino]uridine (37% inhibition at 2 mM); Mycobacterium tuberculosis [Tran 2013]
- 5-Hydroxyuridine; Neurospora crassa, Saccharomyces cerevisiae [Yamamoto 1980]
- 6,7-dimethoxy-4-(piperazin-1-yl)quinazoline; Mycobacterium tuberculosis [Tran 2013]
- 6-nitro-N-(1,3-thiazol-2-yl)quinazolin-4-amine; Mycobacterium tuberculosis [Patel 2020]
- 6-nitro-N-(3,4,5-trimethoxyphenyl)quinazolin-4-amine; Mycobacterium tuberculosis [Patel 2020]
- 6-nitro-N-(5-phenyl-1,3,4-thiadiazol-2-yl)quinazolin-4-amine; Mycobacterium tuberculosis [Patel 2020]
- 6-nitro-N-(pyridin-2-ylmethyl)quinazolin-4-amine; Mycobacterium tuberculosis [Patel 2020]
- 6-nitro-N-[5-(4-methylphenyl)-1,3,4-thiadiazol-2-yl]quinazolin-4-amine; Mycobacterium tuberculosis [Patel 2020]
- 6-nitro-N-[5-(trifluoromethyl)-1,3,4-thiadiazol-2-yl]quinazolin-4-amine; Mycobacterium tuberculosis [Patel 2020]
- 9H-fluoren-9-ylmethyl (2S)-2-([4-[(6,7-dimethoxyquinazolin-4-yl)amino]phenyl]carbamoyl)pyrrolidine-1-carboxylate; Mycobacterium tuberculosis [Tran 2013]
- 9H-fluoren-9-ylmethyl (2S)-2-[(4-aminophenyl)carbamoyl]pyrrolidine-1-carboxylate; Mycobacterium tuberculosis [Tran 2013]
- [4-[(6,7-dimethoxyquinazolin-4-yl)amino]phenyl](3-hydroxyphenyl)methanone (7% inhibition at 0.05 mM); Mycobacterium tuberculosis [Tran 2013]
- ATP (the enzyme binds three magnesium ions and ATP at the active site, but shows no activity with ATP. ATP binding results in an inactive pre-catalytic enzymesubstrate complex, where it adopts an unusual conformation such that the reaction cannot be catalyzed); Mycobacterium tuberculosis [Vithani 2014]
- cyclohexyl(4-(6,7-dimethoxyquinazolin-4-yl)piperazin-1-yl)-methanone; Mycobacterium tuberculosis [Tran 2013]
- diphosphate (0.5 mM, 56% reduction in activity); Arabidopsis thaliana [Yang 2010]
- diphosphate (above 75 mM); Saccharomyces cerevisiae [Yamamoto 1978]
- diphosphate (slight inhibition above 8 mM); Ovis aries [Pattabiraman 1961]
- EDTA; Mycobacterium tuberculosis [Rani 2015]
- EDTA (5 mM, 11% residual activity); Arabidopsis thaliana [Yang 2010]
- EDTA (not reversible by addition of Mg2+); Ovis aries [Pattabiraman 1961]
- fluoride (inhibits Mg2+ but not Mn2+ activated enzyme); Bos taurus [Strominger 1959]
- fluoride (slight inhibition); Saccharomyces cerevisiae [Yamamoto 1976]
- hygromycin (0.5 mg/ml, 36% reduction in activity); Arabidopsis thaliana [Yang 2010]
- luteolin (minimal inhibitory concentration for growth of Xanthomonas oryzae pv. oryzae, 186 microg/ml); Xanthomonas oryzae pv. oryzae [Min 2012]
- Mercuric chloride; Saccharomyces cerevisiae [Yamamoto 1976]
- Mercuric chloride (complete inactivation with 0.5 mM at 30°C, 45 min, reversible by addition of 1 mM dithiothreitol); Saccharomyces cerevisiae [Yamamoto 1978]
- N'-[(4-chloro-3,5-dimethylphenoxy)acetyl]-2,4-dihydroxybenzohydrazide (minimal inhibitory concentration for growth of Xanthomonas oryzae pv. oryzae, 420 microg/ml); Xanthomonas oryzae pv. oryzae [Min 2012]
- N'1,N'6-bis[2-(naphthalen-2-yloxy)acetyl]hexanedihydrazide (minimal inhibitory concentration for growth of Xanthomonas oryzae pv. oryzae, 302 microg/ml); Xanthomonas oryzae pv. oryzae [Min 2012]
- N-(1-benzylpiperidin-4-yl)-6-nitroquinazolin-4-amine; Mycobacterium tuberculosis [Patel 2020]
- N-(2,4-dimethylphenyl)-6-nitroquinazolin-4-amine; Mycobacterium tuberculosis [Patel 2020]
- N-(2-((6,7-dimethoxyquinazolin-4-yl)amino)cyclohexyl)benzamide; Mycobacterium tuberculosis [Tran 2013]
- N-(2-((6,7-dimethoxyquinazolin-4-yl)amino)cyclohexyl)cyclohexane carboxamide; Mycobacterium tuberculosis [Tran 2013]
- N-(3,5-dimethoxyphenyl)-2,3-dihydro-4H-1,4-benzothiazine-4-carboxamide; Trypanosoma brucei [Urbaniak 2013]
- N-(3-methylpiperazin-1-yl)-6-nitroquinazolin-4-amine; Mycobacterium tuberculosis [Patel 2020]
- N-(4-((6,7-dimethoxyquinazolin-4-yl)amino)phenyl)-2-hydroxybenzamide (14% inhibition at 0.05 mM); Mycobacterium tuberculosis [Tran 2013]
- N-(4-((6,7-dimethoxyquinazolin-4-yl)amino)phenyl)-2-nitrobenzamide (13% inhibition at 0.05 mM); Mycobacterium tuberculosis [Tran 2013]
- N-(4-((6,7-dimethoxyquinazolin-4-yl)amino)phenyl)-3-(4-fluoro-phenyl)-5-methylisoxazole-4-carboxamide (19% inhibition at 0.05 mM); Mycobacterium tuberculosis [Tran 2013]
- N-(4-((6,7-dimethoxyquinazolin-4-yl)amino)phenyl)-3-hydroxybenzamide (35% inhibition at 0.05 mM); Mycobacterium tuberculosis [Tran 2013]
- N-(4-((6,7-dimethoxyquinazolin-4-yl)amino)phenyl)-3-methoxy benzamide (38% inhibition at 0.05 mM); Mycobacterium tuberculosis [Tran 2013]
- N-(4-((6,7-dimethoxyquinazolin-4-yl)amino)phenyl)-3-nitrobenzamide; Mycobacterium tuberculosis [Tran 2013]
- N-(4-((6,7-dimethoxyquinazolin-4-yl)amino)phenyl)-4-fluorobenzamide (21% inhibition at 0.05 mM); Mycobacterium tuberculosis [Tran 2013]
- N-(4-((6,7-dimethoxyquinazolin-4-yl)amino)phenyl)-4-hydroxybenzamide (18% inhibition at 0.05 mM); Mycobacterium tuberculosis [Tran 2013]
- N-(4-((6,7-dimethoxyquinazolin-4-yl)amino)phenyl)cyclohexane carboxamide (22% inhibition at 2 mM); Mycobacterium tuberculosis [Tran 2013]
- N-(4-((6,7-dimethoxyquinazolin-4-yl)amino)phenyl)pyrazine-2-carboxamide (19% inhibition at 0.05 mM); Mycobacterium tuberculosis [Tran 2013]
- N-(4-[(6-nitroquinazolin-4-yl)amino]benzene-1-sulfonyl)acetamide; Mycobacterium tuberculosis [Patel 2020]
- N-(5-methyl-1,3,4-thiadiazol-2-yl)-6-nitroquinazolin-4-amine; Mycobacterium tuberculosis [Patel 2020]
- N-[(1R,2R,4R,6S)-6-(2,3-dihydroxy-5-nitrophenoxy)-2,3-dihydroxy-4-(hydroxymethyl)cyclohexyl]acetamide (inhibitor identified by strucutre-based drug design, best binding energy of ?95.2 kcal/mol among the compounds analyzed); Moniliophthora perniciosa [Santos Junior 2013]
- N-[(2R,3R,4R,6R)-2-(2,3-dihydroxy-5-nitrophenoxy)-4,5-dihydroxy-6-(hydroxymethyl)tetrahydro-2H-pyran-3-yl]acetamide (most active inhibitor among compounds tested, forms a hydrogen bonding network with residues Arg116, Gly381, Arg383 and Lys408, with the distance ranging from 2.9 A to and 3.14 A. The hydrophobic interaction is observed with the aromatic ring of Tyr382 with a distance of 3.85 A. The aromatic ring of the inhibitor also interacts with the Lys123 through a pi-cation interaction, with a distance of 3.99 A); Moniliophthora perniciosa [Santos Junior 2013]
- N-[4-[(6,7-dimethoxyquinazolin-4-yl)amino]phenyl]-3-methoxybenzamide (38% inhibition; 38% inhibition at 0.05 mM); Mycobacterium tuberculosis [Patel 2020]
- N-[4-[(6,7-dimethoxyquinazolin-4-yl)amino]phenyl]benzamide (44% inhibition at 2 mM); Mycobacterium tuberculosis [Tran 2013]
- N-[4-[(6,7-dimethoxyquinazolin-4-yl)amino]phenyl]benzamide (44% inhibition; 44% inhibition at 0.05 mM); Mycobacterium tuberculosis [Patel 2020]
- N-[4-[(6-nitroquinazolin-4-yl)amino]benzene-1-sulfonyl]acetamide; Mycobacterium tuberculosis [Patel 2020]
- N-[4-[(7-hydroxy-6-methoxyquinazolin-4-yl)amino]phenyl]benzamide (36% inhibition at 2 mM); Mycobacterium tuberculosis [Tran 2013]
- N-[4-[(7-hydroxy-6-methoxyquinazolin-4-yl)amino]phenyl]benzamide (36% inhibition; 36% inhibition at 0.05 mM); Mycobacterium tuberculosis [Patel 2020]
- N-[5-(2-chlorophenyl)-1,3,4-thiadiazol-2-yl]-6-nitroquinazolin-4-amine; Mycobacterium tuberculosis [Patel 2020]
- N-carbamimidoyl-4-[(6-nitroquinazolin-4-yl)-amino]benzene-1-sulfonamide (compound with sulfaguanidine moiety at 4th position of quinazoline forms polar hydrogen bond with Glu 166 and Gln 205 via guanidine moiety. Lys 26 forms pi-pi stacking with the phenyl ring of sulfaguanidine and hydrogen bonding with the nitro functional g); Mycobacterium tuberculosis [Patel 2020]
- N-cyclohexyl-6-nitroquinazolin-4-amine; Mycobacterium tuberculosis [Patel 2020]
- N-cyclopropyl-6-nitroquinazolin-4-amine; Mycobacterium tuberculosis [Patel 2020]
- N-ethylmaleimide; Saccharomyces cerevisiae [Yamamoto 1976]
- N1',N3'-bis(2-(1-bromonaphthalen naphthalen-2-yloxy)acetyl)isophthalohydrazide; Xanthomonas oryzae pv. oryzae [Qi 2015]
- N1',N3'-bis(2-(3-bromonaphthalen naphthalen-2-yloxy)acetyl)isophthalohydrazide; Xanthomonas oryzae pv. oryzae [Qi 2015]
- N1',N3'-bis(2-(6-bromonaphthalen naphthalen-2-yloxy)acetyl)isophthalohydrazide; Xanthomonas oryzae pv. oryzae [Qi 2015]
- N1',N3'-bis(2-(naphthalen-2-yloxy)acetyl) isophthalohydrazide; Xanthomonas oryzae pv. oryzae [Qi 2015]
- N1',N4'-bis(2-(1-bromonaphthalen naphthalen-2-yloxy)acetyl)succinohydrazide; Xanthomonas oryzae pv. oryzae [Qi 2015]
- N1',N4'-bis(2-(3-bromonaphthalen naphthalen-2-yloxy)acetyl)succinohydrazide; Xanthomonas oryzae pv. oryzae [Qi 2015]
- N1',N4'-bis(2-(6-bromonaphthalen naphthalen-2-yloxy)acetyl)succinohydrazide; Xanthomonas oryzae pv. oryzae [Qi 2015]
- N1',N4'-bis(2-(naphthalen-2-yloxy)acetyl) succinohydrazide; Xanthomonas oryzae pv. oryzae [Qi 2015]
- N1',N6'-bis(2-(1-bromonaphthalen naphthalen-2-yloxy)acetyl)adipohydrazide; Xanthomonas oryzae pv. oryzae [Qi 2015]
- N1',N6'-bis(2-(3-bromonaphthalen naphthalen-2-yloxy)acetyl)adipohydrazide; Xanthomonas oryzae pv. oryzae [Qi 2015]
- N1',N6'-bis(2-(6-bromonaphthalen naphthalen-2-yloxy)acetyl)adipohydrazide; Xanthomonas oryzae pv. oryzae [Qi 2015]
- N1',N6'-bis(2-(naphthalen-2-yloxy)acetyl)adipohydrazide; Xanthomonas oryzae pv. oryzae [Qi 2015]
- N1-(6,7-dimethoxyquinazolin-4-yl)benzene-1,4-diamine (14% inhibition at 2 mM); Mycobacterium tuberculosis [Tran 2013]
- N1-(6,7-dimethoxyquinazolin-4-yl)cyclohexane-1,2-diamine; Mycobacterium tuberculosis [Tran 2013]
- N1-(6-nitroquinazolin-4-yl)benzene-1,2-diamine; Mycobacterium tuberculosis [Patel 2020]
- p-chloromercuribenzoate; Saccharomyces cerevisiae [Yamamoto 1976]
- p-chloromercuribenzoate (completely reversible with cysteine); Ovis aries [Pattabiraman 1961]
- pseudouridine; Neurospora crassa, Saccharomyces cerevisiae [Yamamoto 1980]
- rifampicin; Mycobacterium tuberculosis [Patel 2020]
- streptomycin (0.5 mg/ml, 74% reduction in activity); Arabidopsis thaliana [Yang 2010]
- tert-butyl (2S,4S)-2-([4-[(6,7-dimethoxyquinazolin-4-yl)amino]phenyl]carbamoyl)-4-hydroxypyrrolidine-1-carboxylate; Mycobacterium tuberculosis [Tran 2013]
- UDP-N-acetyl-D-glucosamine (slight product inhibition in reverse reaction); Escherichia coli [Mengin-Lecreulx 1994]
- UMP (inhibits catabolic reaction); Giardia intestinalis [Bulik 1998]
- uridine; Neurospora crassa [Yamamoto 1980]
- uridine (competitive with diphosphate, noncompetitive with UDP-N-acetyl-D-glucosamine, activity could be restored by dialysis); Saccharomyces cerevisiae [Yamamoto 1980]
- ZINC70672706 (interaction analysis); Bombyx mori [Palaka 2019]
- ZINC85867098 (interaction analysis); Bombyx mori [Palaka 2019]
- ZINC95098775 (interaction analysis); Bombyx mori [Palaka 2019]
- ZINC95098837 (interaction analysis); Bombyx mori [Palaka 2019]
- ZINC95098867 (interaction analysis); Bombyx mori [Palaka 2019]

Ki:
- 0.00044 mM for luteolin (substrate N-acetyl-alpha-D-glucosamine 1-phosphate, pH 7.5, 37°C); Xanthomonas oryzae pv. oryzae [Min 2012]
- 0.00099 mM for luteolin (substrate UTP, pH 7.5, 37°C); Xanthomonas oryzae pv. oryzae [Min 2012]
- 0.0081 mM for N'1,N'6-bis[2-(naphthalen-2-yloxy)acetyl]hexanedihydrazide (substrate N-acetyl-alpha-D-glucosamine 1-phosphate, pH 7.5, 37°C); Xanthomonas oryzae pv. oryzae [Min 2012]
- 0.0081 mM for N'1,N'6-bis[2-(naphthalen-2-yloxy)acetyl]hexanedihydrazide (substrate UTP, pH 7.5, 37°C); Xanthomonas oryzae pv. oryzae [Min 2012]
- 0.0089 mM for N'-[(4-chloro-3,5-dimethylphenoxy)acetyl]-2,4-dihydroxybenzohydrazide (substrate UTP, pH 7.5, 37°C); Xanthomonas oryzae pv. oryzae [Min 2012]
- 0.0194 mM for N'-[(4-chloro-3,5-dimethylphenoxy)acetyl]-2,4-dihydroxybenzohydrazide (substrate N-acetyl-alpha-D-glucosamine 1-phosphate, pH 7.5, 37°C); Xanthomonas oryzae pv. oryzae [Min 2012]
- 0.25 mM for UMP; Giardia intestinalis [Bulik 1998]

IC50:
- 0.0000063 mM for rifampicin (pH and temperature not specified in the publication); Mycobacterium tuberculosis [Patel 2020]
- 0.00081 mM for luteolin (pH 7.5, 37°C); Xanthomonas oryzae pv. oryzae [Min 2012]
- 0.0029 mM for N-(1-benzylpiperidin-4-yl)-6-nitroquinazolin-4-amine (pH and temperature not specified in the publication); Mycobacterium tuberculosis [Patel 2020]
- 0.0064 mM for N-carbamimidoyl-4-[(6-nitroquinazolin-4-yl)-amino]benzene-1-sulfonamide (pH and temperature not specified in the publication); Mycobacterium tuberculosis [Patel 2020]
- 0.0087 mM for 2-2-[(6-nitroquinazolin-4-yl)amino]ethoxy)-ethan-1-ol (pH and temperature not specified in the publication); Mycobacterium tuberculosis [Patel 2020]
- 0.0087 mM for 2-[2-[(6-nitroquinazolin-4-yl)amino]ethoxy]-ethan-1-ol (pH and temperature not specified in the publication); Mycobacterium tuberculosis [Patel 2020]
- 0.00996 mM for (Z)-4-(4-(benzyloxy)benzylidene)-2-(naphthalen-1-yl)oxazol-5(4H)-one (pH 7.4, 37°C); Mycobacterium tuberculosis [Soni 2015]
- 0.0104 mM for N1-(6-nitroquinazolin-4-yl)benzene-1,2-diamine (pH and temperature not specified in the publication); Mycobacterium tuberculosis [Patel 2020]
- 0.0108 mM for N1',N3'-bis(2-(1-bromonaphthalen naphthalen-2-yloxy)acetyl)isophthalohydrazide (pH 7.5, 37°C); Xanthomonas oryzae pv. oryzae [Qi 2015]
- 0.0112 mM for N1',N4'-bis(2-(6-bromonaphthalen naphthalen-2-yloxy)acetyl)succinohydrazide (pH 7.5, 37°C); Xanthomonas oryzae pv. oryzae [Qi 2015]
- 0.0125 mM for N1',N6'-bis(2-(6-bromonaphthalen naphthalen-2-yloxy)acetyl)adipohydrazide (pH 7.5, 37°C); Xanthomonas oryzae pv. oryzae [Qi 2015]
- 0.0134 mM for N1',N3'-bis(2-(6-bromonaphthalen naphthalen-2-yloxy)acetyl)isophthalohydrazide (pH 7.5, 37°C); Xanthomonas oryzae pv. oryzae [Qi 2015]
- 0.0138 mM for N1',N3'-bis(2-(naphthalen-2-yloxy)acetyl) isophthalohydrazide (pH 7.5, 37°C); Xanthomonas oryzae pv. oryzae [Qi 2015]
- 0.014 mM for N'1,N'6-bis[2-(naphthalen-2-yloxy)acetyl]hexanedihydrazide (pH 7.5, 37°C); Xanthomonas oryzae pv. oryzae [Min 2012]
- 0.0154 mM for N1',N4'-bis(2-(1-bromonaphthalen naphthalen-2-yloxy)acetyl)succinohydrazide (pH 7.5, 37°C); Xanthomonas oryzae pv. oryzae [Qi 2015]
- 0.016 mM for 6-nitro-N-(1,3-thiazol-2-yl)quinazolin-4-amine (pH and temperature not specified in the publication); Mycobacterium tuberculosis [Patel 2020]
- 0.0171 mM for N1',N4'-bis(2-(naphthalen-2-yloxy)acetyl) succinohydrazide (pH 7.5, 37°C); Xanthomonas oryzae pv. oryzae [Qi 2015]
- 0.018 mM for 4-chloro-N-(3-methoxypropyl)-N-[1-(2-phenylethyl)piperidin-3-yl]benzamide; Haemophilus influenzae [Mochalkin 2008]
- 0.0184 mM for N1',N3'-bis(2-(3-bromonaphthalen naphthalen-2-yloxy)acetyl)isophthalohydrazide (pH 7.5, 37°C); Xanthomonas oryzae pv. oryzae [Qi 2015]
- 0.0194 mM for N1',N4'-bis(2-(3-bromonaphthalen naphthalen-2-yloxy)acetyl)succinohydrazide (pH 7.5, 37°C); Xanthomonas oryzae pv. oryzae [Qi 2015]
- 0.02 mM for 4-fluoro-N-(3-methoxypropyl)-N-[1-(2-phenylethyl)piperidin-3-yl]benzamide; Haemophilus influenzae [Mochalkin 2008]
- 0.021 mM for 6-nitro-N-(3,4,5-trimethoxyphenyl)quinazolin-4-amine (pH and temperature not specified in the publication); Mycobacterium tuberculosis [Patel 2020]
- 0.021 mM for 6-nitro-N-[5-(trifluoromethyl)-1,3,4-thiadiazol-2-yl]quinazolin-4-amine (pH and temperature not specified in the publication); Mycobacterium tuberculosis [Patel 2020]
- 0.022 mM for N1',N6'-bis(2-(3-bromonaphthalen naphthalen-2-yloxy)acetyl)adipohydrazide (pH 7.5, 37°C); Xanthomonas oryzae pv. oryzae [Qi 2015]
- 0.023 mM for 6-nitro-N-(pyridin-2-ylmethyl)quinazolin-4-amine (pH and temperature not specified in the publication); Mycobacterium tuberculosis [Patel 2020]
- 0.023 mM for N'-[(4-chloro-3,5-dimethylphenoxy)acetyl]-2,4-dihydroxybenzohydrazide (pH 7.5, 37°C); Xanthomonas oryzae pv. oryzae [Min 2012]
- 0.0233 mM for N1',N6'-bis(2-(1-bromonaphthalen naphthalen-2-yloxy)acetyl)adipohydrazide (pH 7.5, 37°C); Xanthomonas oryzae pv. oryzae [Qi 2015]
- 0.026 mM for 4-[(6-nitroquinazolin-4-yl)amino]-N-(pyrimidin-2-yl)benzene-1-sulfonamide (pH and temperature not specified in the publication); Mycobacterium tuberculosis [Patel 2020]
- 0.028 mM for N-(4-[(6-nitroquinazolin-4-yl)amino]benzene-1-sulfonyl)acetamide (pH and temperature not specified in the publication); Mycobacterium tuberculosis [Patel 2020]
- 0.028 mM for N-[4-[(6-nitroquinazolin-4-yl)amino]benzene-1-sulfonyl]acetamide (pH and temperature not specified in the publication); Mycobacterium tuberculosis [Patel 2020]
- 0.0332 mM for N1',N6'-bis(2-(naphthalen-2-yloxy)acetyl)adipohydrazide (pH 7.5, 37°C); Xanthomonas oryzae pv. oryzae [Qi 2015]
- 0.037 mM for 3-[2-(1,3-benzodioxol-5-yl)-2-oxoethyl]-4-bromo-3-hydroxy-5-methyl-1,3-dihydro-2H-indol-2-one (pH not specified in the publication, temperature not specified in the publication); Trypanosoma brucei brucei [Urbaniak 2013]
- 0.037 mM for 3-[2H-(1,3-benzodioxol-5-yl)-2-oxoethyl]-4-bromo-3-hydroxy-5-methyl-1,3-dihydro-2H-indol-2-one (pH 7.5, temperature not specified in the publication); Trypanosoma brucei [Urbaniak 2013]
- 0.042 mM for 4-(6-nitroquinazolin-4-ylamino)benzoic acid (pH and temperature not specified in the publication); Mycobacterium tuberculosis [Patel 2020]
- 0.049 mM for N-(3,5-dimethoxyphenyl)-2,3-dihydro-4H-1,4-benzothiazine-4-carboxamide (pH 7.5, temperature not specified in the publication); Trypanosoma brucei [Urbaniak 2013]
- 0.052 mM for N-(2,4-dimethylphenyl)-6-nitroquinazolin-4-amine (pH and temperature not specified in the publication); Mycobacterium tuberculosis [Patel 2020]
- 0.074 mM for N-(4-((6,7-dimethoxyquinazolin-4-yl)amino)phenyl)-3-hydroxybenzamide (pH 7.6, 37°C); Mycobacterium tuberculosis [Tran 2013]
- 0.089 mM for 4-chloro-N-[1-[2-(4-fluorophenyl)ethyl]piperidin-3-yl]-N-(3-methoxypropyl)benzamide; Haemophilus influenzae [Mochalkin 2008]
- 0.1 mM for 4-chloro-N-[1-[2-(2-fluorophenyl)ethyl]piperidin-3-yl]-N-(3-methoxypropyl)benzamide (value above); Haemophilus influenzae [Mochalkin 2008]
- 0.1 mM for 4-chloro-N-[1-[2-(3-fluorophenyl)ethyl]piperidin-3-yl]-N-(3-methoxypropyl)benzamide (value above); Haemophilus influenzae [Mochalkin 2008]
- 0.121 mM for N-cyclopropyl-6-nitroquinazolin-4-amine (pH and temperature not specified in the publication); Mycobacterium tuberculosis [Patel 2020]
- 0.141 mM for N-cyclohexyl-6-nitroquinazolin-4-amine (pH and temperature not specified in the publication); Mycobacterium tuberculosis [Patel 2020]
- 0.194 mM for N-(3-methylpiperazin-1-yl)-6-nitroquinazolin-4-amine (pH and temperature not specified in the publication); Mycobacterium tuberculosis [Patel 2020]
- 0.2 mM for 4-(5-[(6-nitroquinazolin-4-yl)amino]-1,3,4-thiadiazol-2-yl)phenol (above, pH and temperature not specified in the publication); Mycobacterium tuberculosis [Patel 2020]
- 0.2 mM for 4-[5-[(6-nitroquinazolin-4-yl)amino]-1,3,4-thiadiazol-2-yl]phenol (IC50 above 0.2 mM, pH and temperature not specified in the publication); Mycobacterium tuberculosis [Patel 2020]
- 0.2 mM for 4-methyl-7-[(6-nitroquinazolin-4-yl)amino]-2H-1-benzopyran-2-one (IC50 above 0.2 mM, pH and temperature not specified in the publication); Mycobacterium tuberculosis [Patel 2020]
- 0.2 mM for 4-methyl-7-[(6-nitroquinazolin-4-yl)amino]-2H-1-benzopyran-2-one (above, pH and temperature not specified in the publication); Mycobacterium tuberculosis [Patel 2020]
- 0.2 mM for 6-nitro-N-(5-phenyl-1,3,4-thiadiazol-2-yl)quinazolin-4-amine (IC50 above 0.2 mM, pH and temperature not specified in the publication); Mycobacterium tuberculosis [Patel 2020]
- 0.2 mM for 6-nitro-N-(5-phenyl-1,3,4-thiadiazol-2-yl)quinazolin-4-amine (above, pH and temperature not specified in the publication); Mycobacterium tuberculosis [Patel 2020]
- 0.2 mM for 6-nitro-N-[5-(4-methylphenyl)-1,3,4-thiadiazol-2-yl]quinazolin-4-amine (IC50 above 0.2 mM, pH and temperature not specified in the publication); Mycobacterium tuberculosis [Patel 2020]
- 0.2 mM for 6-nitro-N-[5-(4-methylphenyl)-1,3,4-thiadiazol-2-yl]quinazolin-4-amine (above, pH and temperature not specified in the publication); Mycobacterium tuberculosis [Patel 2020]
- 0.2 mM for N-(5-methyl-1,3,4-thiadiazol-2-yl)-6-nitroquinazolin-4-amine (IC50 above 0.2 mM, pH and temperature not specified in the publication); Mycobacterium tuberculosis [Patel 2020]
- 0.2 mM for N-(5-methyl-1,3,4-thiadiazol-2-yl)-6-nitroquinazolin-4-amine (above, pH and temperature not specified in the publication); Mycobacterium tuberculosis [Patel 2020]
- 0.2 mM for N-[5-(2-chlorophenyl)-1,3,4-thiadiazol-2-yl]-6-nitroquinazolin-4-amine (IC50 above 0.2 mM, pH and temperature not specified in the publication); Mycobacterium tuberculosis [Patel 2020]
- 0.2 mM for N-[5-(2-chlorophenyl)-1,3,4-thiadiazol-2-yl]-6-nitroquinazolin-4-amine (above, pH and temperature not specified in the publication); Mycobacterium tuberculosis [Patel 2020]

Enzyme: EC 2.7.7.23: UDP-N-acetylglucosamine diphosphorylase.

References:
[Mengin-Lecreulx 1994] Mengin-Lecreulx, D.; van Heijenoort, J. Copurification of glucosamine-1-phosphate acetyltransferase and N-acetylglucosamine-1-phosphate uridyltransferase activities of Escherichia coli: characterization of the glmU gene product as a bifunctional enzyme catalyzing two subsequent steps in the pathway for UDP-N-acetylglucosamine synthesis (1994), J. Bacteriol., 176, 5788-5795.
[Pattabiraman 1961] Pattabiraman, T.N.; Bachhawat, B.K. Purification of uridine diphosphoacetylglucosamine pyrophosphorylase from sheep brain (1961), Biochim. Biophys. Acta, 50, 129-134.
[Strominger 1959] Strominger, J.L.; Smith, M.S. Uridine diphosphoacetylglucosamine pyrophosphorylase (1959), J. Biol. Chem., 234, 1822-1827.
[Yamamoto 1976] Yamamoto, K.; Kawai, H.; Moriguchi, M.; Tochikura, T. Purification and charcterization of yeast UDP-N-acetylglucosamine pyrophosphorylase (1976), Agric. Biol. Chem., 40, 2275-2281.
[Yamamoto 1978] Yamamoto, K.; Kawai, H.; Moriguchi, M.; Tochikura, T. The effect of magnesium ion on yeast UDP-N-acetylglucosamine pyrophosphorylase and its activation by dithiothreitol (1978), J. Ferment. Technol., 56, 57-58.
[Yamamoto 1979] Yamamoto, K.; Moriguchi, M.; Kawai, H.; Tochikura, T. Purification and some properties of uridine diphosphate N-acetylglucosamine pyrophosphorylase from Neurospora crassa (1979), Can. J. Microbiol., 25, 1381-1386.
[Yamamoto 1980] Yamamoto, K.; Moriguchi, M.; Kawai, H.; Tochikura, T. Inhibition of UDP-N-acetylglucosamine pyrophosphorylase by uridine (1980), Biochim. Biophys. Acta, 614, 367-372.
[Bulik 1998] Bulik, D.A.; Lindmark, D.G.; Jarroll, E.L. Purification and characterization of UDP-N-acetylglucosamine pyrophosphorylase from encysting Giardia (1998), Mol. Biochem. Parasitol., 95, 135-139.
[Bulik 2000] Bulik, D.A.; van Ophem, P.; Manning, J.M.; Shen, Z.; Newburg, D.S.; Jarroll, E.L. UDP-N-acetylglucosamine pyrophosphorylase, a key enzyme in encysting Giardia, is allosterically regulated (2000), J. Biol. Chem., 275, 14722-14728.
[Mochalkin 2008] Mochalkin, I.; Lightle, S.; Narasimhan, L.; Bornemeier, D.; Melnick, M.; Vanderroest, S.; McDowell, L. Structure of a small-molecule inhibitor complexed with GlmU from Haemophilus influenzae reveals an allosteric binding site (2008), Protein Sci., 17, 577-582.
[Min 2012] Min, J.; Lin, D.; Zhang, Q.; Zhang, J.; Yu, Z. Structure-based virtual screening of novel inhibitors of the uridyltransferase activity of Xanthomonas oryzae pv. oryzae GlmU (2012), Eur. J. Med. Chem., 53, 150-158.
[Yang 2010] Yang, T.; Echols, M.; Martin, A.; Bar-Peled, M. Identification and characterization of a strict and a promiscuous N-acetylglucosamine-1-P uridylyltransferase in Arabidopsis (2010), Biochem. J., 430, 275-284.
[Santos Junior 2013] Santos Junior, M.; de Assis, S.; Goes-Neto, A.; Duarte, A.; Alves, R.; Comar, M.; Taranto, A. Structure-based drug design studies of UDP-N-acetylglucosamine pyrophosphosrylase, a key enzyme for the control of witches broom disease (2013), Chem. Cent. J., 7, 48.
[Vithani 2014] Vithani, N.; Bais, V.; Prakash, B. GlmU (N-acetylglucosamine-1-phosphate uridyltransferase) bound to three magnesium ions and ATP at the active site (2014), Acta Crystallogr. Sect. F, 70, 703-708.
[Sharma 2016a] Sharma, R.; Lambu, M.R.; Jamwal, U.; Rani, C.; Chib, R.; Wazir, P.; Mukherjee, D.; Chaubey, A.; Khan, I.A. Escherichia coli N-acetylglucosamine-1-phosphate-uridyltransferase/glucosamine-1-phosphate-acetyltransferase (GlmU) inhibitory activity of terreic acid isolated from Aspergillus terreus (2016), J. Biomol. Screen., 21, 342-353.
[Soni 2015] Soni, V.; Upadhayay, S.; Suryadevara, P.; Samla, G.; Singh, A.; Yogeeswari, P.; Sriram, D.; Nandicoori, V.K. Depletion of M. tuberculosis GlmU from infected murine lungs effects the clearance of the pathogen (2015), PLoS Pathog., 11, e1005235.
[Rani 2015] Rani, C.; Mehra, R.; Sharma, R.; Chib, R.; Wazir, P.; Nargotra, A.; Khan, I.A. High-throughput screen identifies small molecule inhibitors targeting acetyltransferase activity of Mycobacterium tuberculosis GlmU (2015), Tuberculosis, 95, 664-677.
[Urbaniak 2013] Urbaniak, M.D.; Collie, I.T.; Fang, W.; Aristotelous, T.; Eskilsson, S.; Raimi, O.G.; Harrison, J.; Navratilova, I.H.; Frearson, J.A.; van Aalten, D.M.; Ferguson, M.A. A novel allosteric inhibitor of the uridine diphosphate N-acetylglucosamine pyrophosphorylase from Trypanosoma brucei (2013), ACS Chem. Biol., 8, 1981-1987.
[Tran 2013] Tran, A.T.; Wen, D.; West, N.P.; Baker, E.N.; Britton, W.J.; Payne, R.J. Inhibition studies on Mycobacterium tuberculosis N-acetylglucosamine-1-phosphate uridyltransferase (GlmU) (2013), Org. Biomol. Chem., 11, 8113-8126.
[Qi 2015] Qi, X.; Deng, W.; Gao, M.; Mao, B.; Xu, S.; Chen, C.; Zhang, Q. Novel lead compound optimization and synthesized based on the target structure of Xanthomonas oryzae pv. oryzae GlmU (2015), Pestic. Biochem. Physiol., 122, 22-28.
[Han 2019] Han, X.; Chen, C.; Yan, Q.; Jia, L.; Taj, A.; Ma, Y. Action of dicumarol on glucosamine-1-phosphate acetyltransferase of GlmU and Mycobacterium tuberculosis (2019), Front. Microbiol., 10, 1799 .
[Palaka 2019] Palaka, B.K.; Velmurugan Ilavarasi, A.; Sapam, T.D.; Kotapati, K.V.; Nallala, V.S.; Khan, M.B.; Ampasala, D.R. Molecular cloning, gene expression analysis, and in silico characterization of UDP-N-acetylglucosamine pyrophosphorylase from Bombyx mori (2019), Biotechnol. Appl. Biochem., 66, 880-899 .
[Patel 2020] Patel, H.M.; Palkar, M.; Karpoormath, R. Exploring MDR-TB inhibitory potential of 4-aminoquinazolines as Mycobacterium tuberculosis N-acetylglucosamine-1-phosphate uridyltransferase (GlmUMTB) inhibitors (2020), Chem. Biodivers., 17, e2000237 .
[Sharma 2016c] Sharma, R.; Lambu, M.R.; Jamwal, U.; Rani, C.; Chib, R.; Wazir, P.; Mukherjee, D.; Chaubey, A.; Khan, I.A. Escherichia coli N-acetylglucosamine-1-phosphate-uridyltransferase/glucosamine-1-phosphate-acetyltransferase (GlmU) inhibitory activity of terreic acid isolated from Aspergillus terreus (2016), J. Biomol. Screen., 21, 342-353 .